Saprisartan potassium (USAN)
KEGG drug D05801

[Properties]
- Formula: C25H21BrF3N4O4S. K
- Exact mass: 648.0056
- Mol weight: 649.5212

[Efficacy]
- Antihypertensive, Angiotensin II receptor antagonist

[Targets]
- AGTR1

[Pathways of the targets]
- Neuroactive ligand-receptor interaction (hsa04080)
- Adrenergic signaling in cardiomyocytes (hsa04261)
- Vascular smooth muscle contraction (hsa04270)
- Renin-angiotensin system (hsa04614)
- Renin secretion (hsa04924)
- Aldosterone synthesis and secretion (hsa04925)

[Class]
- Cardiovascular agent
- DG01495  Angiotensin II receptor antagonist
- DG01925  Renin-angiotensin system inhibitor
- DG01495  Angiotensin II receptor antagonist

[Classification]
- Target-based classification of drugs > G Protein-coupled receptors > Rhodopsin family > Angiotensin > AGTR1

[Comment]
- Treatment of hypertension and heart failure

[Cross-references]
- CAS: 146613-90-3
- PubChem: 47207462
- LigandBox: D05801
- NIKKAJI: J776.888E
